IMP biosynthesis via de novo pathway in Burkholderia cenocepacia (strain HI2424)

Class: Purine metabolism

Sub-pathway: 5-formamido-1-(5-phospho-D-ribosyl)imidazole-4-carboxamide from 5-amino-1-(5-phospho-D-ribosyl)imidazole-4-carboxamide (10-formyl THF route)
Step 1 of 1: Bifunctional purine biosynthesis protein PurH, gene purH (Bcen2424_0691), UniProt A0K4L7, EC 2.1.2.3, 3.5.4.10
  (6R)-10-formyltetrahydrofolate + 5-amino-1-(5-phospho-beta-D-ribosyl)imidazole-4-carboxamide = 5-formamido-1-(5-phospho-D-ribosyl)imidazole-4-carboxamide + (6S)-5,6,7,8-tetrahydrofolate [RHEA:22192]
  IMP + H2O = 5-formamido-1-(5-phospho-D-ribosyl)imidazole-4-carboxamide [RHEA:18445]
  Evidence for the pathway: by sequence model

Sub-pathway: IMP from 5-formamido-1-(5-phospho-D-ribosyl)imidazole-4-carboxamide
Step 1 of 1: Bifunctional purine biosynthesis protein PurH, gene purH (Bcen2424_0691), UniProt A0K4L7, EC 2.1.2.3, 3.5.4.10
  (6R)-10-formyltetrahydrofolate + 5-amino-1-(5-phospho-beta-D-ribosyl)imidazole-4-carboxamide = 5-formamido-1-(5-phospho-D-ribosyl)imidazole-4-carboxamide + (6S)-5,6,7,8-tetrahydrofolate [RHEA:22192]
  IMP + H2O = 5-formamido-1-(5-phospho-D-ribosyl)imidazole-4-carboxamide [RHEA:18445]
  Evidence for the pathway: by sequence model

Sub-pathway: N(2)-formyl-N(1)-(5-phospho-D-ribosyl)glycinamide from N(1)-(5-phospho-D-ribosyl)glycinamide (formate route)
Step 1 of 1: Formate-dependent phosphoribosylglycinamide formyltransferase, gene purT (Bcen2424_2319), UniProt A0K993, EC 6.3.1.21
  N(1)-(5-phospho-beta-D-ribosyl)glycinamide + formate + ATP => N(2)-formyl-N(1)-(5-phospho-beta-D-ribosyl)glycinamide + ADP + phosphate + H(+) [RHEA:24829]
  Function: Involved in the de novo purine biosynthesis. Catalyzes the transfer of formate to 5-phospho-ribosyl-glycinamide (GAR), producing 5-phospho-ribosyl-N-formylglycinamide (FGAR). Formate is provided by PurU via hydrolysis of 10-formyl-tetrahydrofolate.
  Evidence for the pathway: by sequence model

Sub-pathway: 5-amino-1-(5-phospho-D-ribosyl)imidazole from N(2)-formyl-N(1)-(5-phospho-D-ribosyl)glycinamide
Step 2 of 2: Phosphoribosylformylglycinamidine cyclo-ligase, gene purM (Bcen2424_0761), UniProt A0K4T7, EC 6.3.3.1
  2-formamido-N(1)-(5-O-phospho-beta-D-ribosyl)acetamidine + ATP = 5-amino-1-(5-phospho-beta-D-ribosyl)imidazole + ADP + phosphate + H(+) [RHEA:23032]
  Location: Cytoplasm
  Evidence for the pathway: by sequence model
